Text mining of the figure suggests these Homo sapiens genes: SMAD7, SMURF2, SMAD3, SMAD2, SMAD4

Caption: It is hypothesized that microbial products derived from dental caries infiltrate the dental pulp tissue and exert their effects on dental pulp stem cells (DPSCs) primarily through the activation of Toll‐like receptors (TLRs). This interaction leads to the induction of cellular senescence and the initiation of an inflammatory response, predominantly mediated via the NF‐κB signaling pathway. As a hallmark of the senescence‐associated secretory phenotype (SASP), various pro‐inflammatory cytokines and matrix‐remodeling enzymes are secreted into the extracellular milieu, thereby contributing to both sustained inflammation and extracellular matrix (ECM) remodeling within the pulp niche. Furthermore, the upregulation of transforming growth factor‐beta (TGF‐β), as part of the SASP response, results in the activation of the SMAD signaling pathway, which may influence the behavior and fate of neighboring cells in the microenvironment
Paper: Tooth Decay Promotes Senescence in Dental Pulp Stem Cells, Modifying Their Biological and Proteomic Profiles. Sebahat Melike Durukan, et al. J Cell Physiol. 2026 Apr 15;241(4). PMC13084213, F7
Pathway figure: It is hypothesized that microbial products derived from dental caries infiltrate the dental pulp tissue and exert their effects on dental pulp stem cells (DPSCs) primarily through the activation of Toll‐like receptors (TLRs)
